Pathway figure: Germinal center pathway in systemic lupus erythematosus
Paper: Plasma Cell Differentiation Pathways in Systemic Lupus Erythematosus. Susan Malkiel, et al. Front Immunol. 2018;9:427. PMC5845388, F5
Automatic matches of the figure's words to Homo sapiens gene names (unchecked): TH, PC, GC

Caption: The germinal center (GC) pathway for the generation of autoreactive plasma cells (PCs) in systemic lupus erythematosus. Shown here are the potential mechanisms that can contribute to enhanced PC differentiation during GC responses. These include (1) loss of follicular exclusion, which can lead to recruitment of autoreactive B cells into GC responses; (2) B cell hyperresponsiveness which can affect the activation of follicular B cells; (3) increased Toll-like receptor (TLR) signaling, which can affect initial activation of B cells as well as the GC response itself; (4) de novo autoreactivity, generated through somatic hypermutation (SHM) and leading to the generation of autoreactive GC B cells from non-autoreactive precursors; (5) aberrant selection and survival, which can diminish tolerance mechanisms; (6) increased T follicular helper (Tfh) activity, which can increase the extent of GC responses as well as PC differentiation; (7) cell fate decisions that increase PC differentiation; and (8) increased PC survival.
